RHEA:50580: N-terminal methionine N(alpha)-acetyltransferase NatE

Enzyme classification: EC 2.3.1.258, N-terminal methionine N(alpha)-acetyltransferase NatE
Equation: N-terminal L-methionyl-L-lysyl-[protein] + acetyl-CoA = N-terminal N(alpha)-acetyl-L-methionyl-L-lysyl-[protein] + CoA + H(+)
Left side:
- N-terminal L-methionyl-L-lysyl-[protein]: GENERIC:12734; reactive part N-terminal L-methionyl-L-lysine residue (CHEBI:133407)
- acetyl-CoA [acetyl-CoA(4−)]: CHEBI:57288; formula C23H34N7O17P3S, charge -4; SMILES CC(=O)SCCNC(=O)CCNC(=O)[C@H](O)C(C)(C)COP(=O)([O-])OP(=O)([O-])OC[C@H]1O[C@@H](n2cnc3c(N)ncnc32)[C@H](O)[C@@H]1OP(=O)([O-])[O-]
Right side:
- N-terminal N(alpha)-acetyl-L-methionyl-L-lysyl-[protein]: GENERIC:12735; reactive part N-terminal N(alpha)-acetyl-L-methionyl-L-lysine residue (CHEBI:133406)
- CoA [coenzyme A(4−)]: CHEBI:57287; formula C21H32N7O16P3S, charge -4; SMILES CC(C)(COP(=O)([O-])OP(=O)([O-])OC[C@H]1O[C@@H](n2cnc3c(N)ncnc32)[C@H](O)[C@@H]1OP(=O)([O-])[O-])[C@@H](O)C(=O)NCCC(=O)NCCS
- H(+) [hydron]: CHEBI:15378; formula H, charge 1; SMILES [H+]
Reaction SMILES (left to right): *C(=O)[C@H](CCCC[NH3+])NC(=O)[C@@H]([NH3+])CCSC.CC(=O)SCCNC(=O)CCNC(=O)[C@H](O)C(C)(C)COP(=O)([O-])OP(=O)([O-])OC[C@H]1O[C@@H](N2C=NC3=C2N=CN=C3N)[C@H](O)[C@@H]1OP(=O)([O-])[O-]>>*C(=O)[C@H](CCCC[NH3+])NC(=O)[C@H](CCSC)NC(C)=O.CC(C)(COP(=O)([O-])OP(=O)([O-])OC[C@H]1O[C@@H](N2C=NC3=C2N=CN=C3N)[C@H](O)[C@@H]1OP(=O)([O-])[O-])[C@@H](O)C(=O)NCCC(=O)NCCS.[H+]
Status: approved, chemically balanced.
Gene Ontology function: GO:0120518 protein N-terminal-methionine acetyltransferase activity
Cross-references: MetaCyc RXN-17867
Specific form of: N-terminal L-methionyl-[protein] + acetyl-CoA = N-terminal N(alpha)-acetyl-L-methionyl-[protein] + CoA + H(+) (RHEA:75239)

Enzymes curated in Swiss-Prot (10 proteins, 10 organisms):
- Homo sapiens (Human): NAA50, N-alpha-acetyltransferase 50 (Q9GZZ1; experimental; PMID:19744929, PMID:21900231, PMID:22311970, PMID:27484799)
- Mycobacterium tuberculosis (strain ATCC 25618 / H37Rv): rimI, N-alpha-acetyltransferase RimI (I6YG32; experimental; PMID:27353550)
- Saccharomyces cerevisiae (strain ATCC 204508 / S288c) (Baker's yeast): NAT5, N-alpha-acetyltransferase NAT5 (Q08689; experimental; PMID:25886145)
- Bos taurus (Bovine): NAA50, N-alpha-acetyltransferase 50 (Q0IIJ0; by similarity)
- Danio rerio (Zebrafish) (Brachydanio rerio): naa50, N-alpha-acetyltransferase 50 (Q6DBY2; by similarity)
- Drosophila melanogaster (Fruit fly): san, Probable N-acetyltransferase san (Q9NHD5; by similarity)
- Mus musculus (Mouse): Naa50, N-alpha-acetyltransferase 50 (Q6PGB6; by similarity)
- Pongo abelii (Sumatran orangutan) (Pongo pygmaeus abelii): NAA50, N-alpha-acetyltransferase 50 (Q5RF28; by similarity)
- Xenopus laevis (African clawed frog): naa50, N-alpha-acetyltransferase 50 (Q6GP53; by similarity)
- Xenopus tropicalis (Western clawed frog) (Silurana tropicalis): naa50, N-alpha-acetyltransferase 50 (Q5XGA9; by similarity)

Literature: PMID:18801358, PMID:17502424, PMID:19744929, PMID:25886145, PMID:27353550
